Pathway figure: Autoinflammatory disease regulated by IL-1B (inflammasomopathies) and NFKB
Paper: Horror Autoinflammaticus: The Molecular Pathophysiology of Autoinflammatory Disease. Seth L. Masters, et al. Annu Rev Immunol. ;27:621-668. PMC2996236, F2
Automatic matches of the figure's words to Homo sapiens gene names (unchecked): IL1B, PSTPIP1, NLRP3, NLRP12, NLRP7, IL16

Caption: Mechanisms of autoinflammatory disease regulated by IL-1β (inflammasomopathies) and NF-κB. The NLRP3 protein interacts with ASC and caspase-1 to form a complex termed the inflammasome, which is a macromolecular complex that processes IL-1β into its active form. Mutations (denoted by asterisks) in proteins that affect the function of this complex such as pyrin, PSTPIP1, mevalonate kinase (MK), and NLRP7 thus represent extrinsic inflammasomopathies. Mutations in NLRP3 clearly activate the molecule; however, the precise mechanism by which pyrin and PSTPIP1 mutations regulate inflammasome activity has not been determined. As NLRP7 is a negative regulator of IL-1β production, these mutations are likely to inactivate the protein, and it has been shown that MK mutations are also loss of function, although the pathway that leads from these mutations to Rac1/PI3K/PKB activation is not yet formally described. Preliminary data from our laboratory suggest that mutations in the IL-1 receptor antagonist (IL-1Ra) cause another extrinsic inflammasomopathy. For NF-κB activation disorders, NOD2 could become activated by mutations that may relieve autorepression of the molecule; however, there are also persuasive data showing that mutations inactivate the protein from tolerizing the host to the bacterial cell wall component muramyl dipeptide (MDP). NLRP12 is a negative regulator of NF-κB, and thus a proinflammatory disease would be caused by what appear to be loss-of-function mutations. Abbreviations used: CPPD, calcium pyrophosphate dihydrate; Aβ, amyloid-β; ROS, reactive oxygen species; PKB, protein kinase B.
